ETS1 (ETS proto-oncogene 1, transcription factor)
Homo sapiens, CollecTRI

Content: signed transcription factor to target gene interactions collected from curated and text-mined resources

Activated targets (222):
- ORMDL3: ExTRI, NTNU curated; PMID 22546552
- WT1: TRRUST; PMID 18064385
- SERPINE1: ExTRI, NTNU curated; PMID 11590145, 23708702
- DAXX: ExTRI, NTNU curated; PMID 23295648
- FOS: DoRothEA-A, NTNU curated, SIGNOR, TFactS; PMID 1722028, 8262053, 9349499
- CD44: ExTRI, NTNU curated; PMID 24064218
- EREG: ExTRI, NTNU curated (sign from the factor's usual mode); PMID 18948081
- ZEB1: ExTRI, NTNU curated; PMID 17615296, 21317430
- SH2D1A: ExTRI, NTNU curated; PMID 15459902
- TGFBR1: ExTRI (sign from the factor's usual mode); PMID 18798011
- ZNF175 (zinc finger protein 175): TFactS; PMID 19034670
- VWF: DoRothEA-A, HTRI, SIGNOR, TFactS, TRRUST; PMID 9444957
- TMEM131L: ExTRI, NTNU curated, TRRUST; PMID 21445343, 23117818, 24280132
- JAK3 (Janus kinase 3): DoRothEA-A, HTRI (sign from the factor's usual mode); PMID 12794134
- SLC26A3: SIGNOR, TRRUST; PMID 7935445
- TBXAS1: SIGNOR, TRRUST (sign from the factor's usual mode); PMID 14586398
- CXCR4: ExTRI, NTNU curated, TRRUST; PMID 16840440, 21741415
- MPL: ExTRI, NTNU curated, TFactS; PMID 15466856, 8639837
- LTB: ExTRI, NTNU curated; PMID 22742857
- FLVCR1: ExTRI, NTNU curated; PMID 24576667
- CYP24A1: ExTRI, NTNU curated, TFactS; PMID 12048211
- IL10: CytReg, ExTRI, NTNU curated; PMID 17376198, 22266280
- PPP2R1B (protein phosphatase 2 scaffold subunit Abeta): ExTRI, NTNU curated (sign from the factor's usual mode); PMID 22827437
- ITGB3: TRRUST (sign from the factor's usual mode); PMID 11556732
- PSEN1: ExTRI, NTNU curated, TFactS; PMID 10942770, 12444985, 12750007, 12928043, 18374905
- OPRD1: ExTRI, NTNU curated; PMID 11583993
- EBF1: ExTRI, NTNU curated, Pavlidis2021 (sign from the factor's usual mode); PMID 17101802
- EGR1: DoRothEA-A, HTRI, TFactS, TRRUST; PMID 19074849, 9207063
- LYZ: GEREDB; PMID 15907486
- ALG12: NTNU curated (sign from the factor's usual mode); PMID 23818223
- PDGFA: ExTRI, NTNU curated; PMID 15297375
- KRT8 (keratin 8): TFactS
- SELE: ExTRI, NTNU curated; PMID 18761727
- ACE: ExTRI, NTNU curated (sign from the factor's usual mode); PMID 18577431
- CD6: ExTRI, NTNU curated, TRRUST (sign from the factor's usual mode); PMID 19446338
- LMO2 (LIM domain only 2): ExTRI, NTNU curated; PMID 15893977, 15994290
- NOS3 (nitric oxide synthase 3): ExTRI, NTNU curated; PMID 15180995
- CASP3: TFactS
- IER2 (immediate early response 2): TFactS
- GATA4: ExTRI, NTNU curated (sign from the factor's usual mode); PMID 22056786
- TBXA2R: DoRothEA-A, ExTRI, HTRI, NTNU curated, TRRUST; PMID 18698092
- IL7R: ExTRI, NTNU curated; PMID 21148801
- DPP3: ExTRI, NTNU curated; PMID 20236318
- B4GALT1: ExTRI, NTNU curated; PMID 17656364
- MMP13: DoRothEA-A, ExTRI, GEREDB, NTNU curated, SIGNOR, TRRUST; PMID 11852231, 16127276, 18639639, 22270366, 8683934, 9138284
- MGAT5: ExTRI, GEREDB, NTNU curated, TFactS, TRRUST; PMID 10438459, 10571019, 10646865, 10749681, 8900148
- PRL: ExTRI, NTNU curated, TFactS, TRRUST; PMID 10652292, 11222776, 12200232, 12242337, 12668863, 19887646, 21401636, 8524243, 8798730
- MMP7 (matrix metallopeptidase 7): ExTRI, NTNU curated; PMID 11103822
- RAD51: ExTRI, NTNU curated, TFactS; PMID 16398215
- RHOC: ExTRI, NTNU curated, TRRUST; PMID 16715134, 21732343, 23474984
- TP53: ExTRI, NTNU curated, TRRUST; PMID 10510472, 12145208, 19022222, 8649821
- GRPR: ExTRI, NTNU curated, TRRUST; PMID 15300220
- B4GALT5: ExTRI, NTNU curated; PMID 17656364
- CCL2: CytReg, ExTRI, NTNU curated; PMID 20428211, 22869003
- F13A1: TRRUST (sign from the factor's usual mode); PMID 10037697
- FLI1: ExTRI, NTNU curated, TRRUST; PMID 11991951, 19829305
- PTPA: NTNU curated (sign from the factor's usual mode); PMID 22827437
- CD3D: TFactS; PMID 12324448
- TIMM50: ExTRI, NTNU curated (sign from the factor's usual mode); PMID 21621504
- DEFB4B (defensin beta 4B): GEREDB; PMID 15907486
- TFAP2A: ExTRI, NTNU curated, TRRUST; PMID 12843180
- WAS: TRRUST (sign from the factor's usual mode); PMID 10066431
- TNF: CytReg, DoRothEA-A, ExTRI, HTRI, NTNU curated; PMID 10913190, 12509451, 16199883, 7896795, 9780181
- SQSTM1: TRRUST (sign from the factor's usual mode); PMID 9762895
- ERBB2: ExTRI, NTNU curated (sign from the factor's usual mode); PMID 15461591
- IL2RB: TFactS, TRRUST; PMID 8413220
- ITGAV: TFactS
- COL1A2: ExTRI, NTNU curated; PMID 11278621, 16564026, 24058639
- FASLG: DoRothEA-A, ExTRI, HTRI, NTNU curated; PMID 11970950, 20617570
- HOXB3: TFactS
- NRP1: ExTRI, GEREDB, NTNU curated (sign from the factor's usual mode); PMID 12613541
- TMEM158 (transmembrane protein 158): TRRUST; PMID 11822868
- CGA: TFactS
- JUNB: ExTRI, GEREDB, NTNU curated; PMID 22107829, 9178763
- MMP9: ExTRI, NTNU curated, SIGNOR, TFactS, TRRUST; PMID 10949659, 11556732, 15949416, 16722933, 22206665, 22270366
- CDK11A: DoRothEA-A, TFactS; PMID 15087126, 20019798
- GSTM1: ExTRI, NTNU curated (sign from the factor's usual mode); PMID 12907668
- PARP1: ExTRI, GEREDB, NTNU curated, TRRUST; PMID 10435618, 11973649, 24448423
- BCL2L1: ExTRI, NTNU curated; PMID 11278399, 19411629
- CRYAB: ExTRI, HTRI, NTNU curated; PMID 19205872
- CD8A: SIGNOR, TRRUST; PMID 8413295
- ERG: TRRUST; PMID 7731694
- ITGA2B: ExTRI, NTNU curated, TFactS; PMID 14673175, 15466856
- ANPEP: ExTRI, NTNU curated, TFactS, TRRUST; PMID 14507917, 9786929
- CASP1: ExTRI, NTNU curated, TRRUST; PMID 16103071
- AKR1B10: ExTRI, NTNU curated (sign from the factor's usual mode); PMID 19236911
- FN1: ExTRI, NTNU curated; PMID 22357921
- NR2F2: ExTRI, NTNU curated; PMID 15541767
- MTRR: TFactS
- TBX22: SIGNOR; PMID 25373698
- EMSY: TRRUST (sign from the factor's usual mode); PMID 24582497
- ITGA10: ExTRI, NTNU curated; PMID 16684505, 17726260
- SERPINB5: ExTRI, NTNU curated, TFactS; PMID 21187389, 9040939
- CHUK: DoRothEA-A, ExTRI, HTRI, NTNU curated, TFactS, TRRUST; PMID 15469934
- ITGB2: GEREDB; PMID 15940256
- ETS2: GEREDB (sign from the factor's usual mode); PMID 1501883
- HPGD: TRRUST (sign from the factor's usual mode); PMID 10650939
- MDM4: ExTRI, NTNU curated; PMID 18172009
- PCYT1A: ExTRI, NTNU curated; PMID 12642588, 16157598, 19168148
- C3AR1: ExTRI, NTNU curated; PMID 16253992
- BMP4: ExTRI, NTNU curated, TRRUST; PMID 15695386, 19431154
- DDIT3: ExTRI, NTNU curated (sign from the factor's usual mode); PMID 10510472
- MCL1 (MCL1 apoptosis regulator, BCL2 family member): ExTRI, NTNU curated, TFactS; PMID 21423203
- SRF: NTNU curated (sign from the factor's usual mode); PMID 10330138, 10602487
- CDKN1A: ExTRI, NTNU curated, TRRUST; PMID 12740370, 18955504
- ETS1: ExTRI, NTNU curated; PMID 1614856, 1945412, 21584592, 8247540
- BCL2: GEREDB, GOA (sign from the factor's usual mode); PMID 10698492, 17590421
- MDM2: TFactS, TRRUST (sign from the factor's usual mode); PMID 11424091
- PTHLH: ExTRI, NTNU curated, TFactS, TRRUST; PMID 10612419, 11590145, 12628005, 12850290, 15072578, 15889157, 8063775, 8371355, 9030555
- CSNK2B: TRRUST (sign from the factor's usual mode); PMID 11389726
- JUN: GEREDB; PMID 9178763
- ILK: ExTRI, NTNU curated; PMID 19334037
- COL1A1: TRRUST (sign from the factor's usual mode); PMID 16564026
- REN (renin): ExTRI, NTNU curated, TFactS; PMID 15792957
- CSNK2A1 (casein kinase 2 alpha 1): ExTRI, NTNU curated, TFactS, TRRUST; PMID 10849443, 19027835
- DUSP6: ExTRI, NTNU curated, TRRUST; PMID 20097731
- TNFSF14: CytReg, TRRUST; PMID 12215452
- MMP3: DoRothEA-A, ExTRI, GEREDB, HTRI, NTNU curated, TRRUST; PMID 10358095, 10949659, 11556732, 12034715, 16127276, 16652151, 18639639, 23934190, 24111521, 8683934
- CSF2: CytReg, ExTRI, GEREDB, NTNU curated, TFactS, TRRUST; PMID 12475968, 15123671, 15907486, 7478534, 8611694, 9190901
- CDK11B (cyclin dependent kinase 11B): ExTRI, NTNU curated, TFactS; PMID 15087126, 15656972
- ITGA3: ExTRI, NTNU curated; PMID 23094960
- TGFBR2: TRRUST; PMID 10508522, 14976186
- PTH: ExTRI (sign from the factor's usual mode); PMID 15026307
- FOLH1: TFactS
- MMP1: ExTRI, NTNU curated, TRRUST; PMID 10949659, 11556732, 11829472, 11830328, 15247905, 15972796, 16278291, 16317516, 16569638, 17214640, 17283078, 20826544 and 3 more
- PF4: ExTRI, NTNU curated, TFactS, TRRUST; PMID 12609849, 12732210, 14673175, 21931859, 23848403, 9874259
- ANG: ExTRI, NTNU curated; PMID 15003510, 17287278
- FAS: TFactS; PMID 11970950
- CSF3R: TRRUST; PMID 7964503
- CYGB: GEREDB; PMID 16797742
- ECE1: DoRothEA-A, ExTRI, NTNU curated, SIGNOR, TRRUST; PMID 11723240, 20019798, 9595399
- GP5: TFactS
- RUNX1: TFactS
- TAF12: TRRUST (sign from the factor's usual mode); PMID 18567809
- PERP: ExTRI, NTNU curated; PMID 12145208
- LCK: TRRUST; PMID 7970721
- MYB: DoRothEA-A, HTRI, TRRUST; PMID 7848925, 8999884
- PLAU: ExTRI, GEREDB, NTNU curated, TRRUST; PMID 10211993, 11556732, 15247905, 16127276, 18772901, 20645833, 8683934, 9185999
- LCP1: DoRothEA-A (sign from the factor's usual mode); PMID 12082130
- NR4A1: GOA; PMID 31146003
- PECAM1: NTNU curated (sign from the factor's usual mode); PMID 8955189
- PSPN (persephin): TFactS
- TNFRSF8: DoRothEA-A (sign from the factor's usual mode); PMID 20019798
- NR1I2: Pavlidis2021; PMID 25265064
- ELANE: TFactS
- MMP2: ExTRI, NTNU curated; PMID 12039986, 12122099, 16391805, 17088079
- MIR192: ExTRI (sign from the factor's usual mode); PMID 23737551
- SPRY2: TRRUST (sign from the factor's usual mode); PMID 14644509
- MUC5AC: ExTRI, HTRI, NTNU curated; PMID 18676374
- NPR1: ExTRI, NTNU curated; PMID 16517010, 18651838, 19487584, 20864529
- COX4I1: TFactS
- CR1: TRRUST (sign from the factor's usual mode); PMID 10533284
- FOXD1: ExTRI, NTNU curated, TFactS, TRRUST; PMID 9867825
- FLT4: ExTRI, NTNU curated; PMID 23552426
- CSNK2A2: ExTRI, NTNU curated; PMID 11389726
- PDPN: ExTRI, NTNU curated (sign from the factor's usual mode); PMID 23552426
- NOS2: ExTRI, NTNU curated; PMID 11768239, 12896968
- TIMP1: ExTRI, NTNU curated, TFactS (sign from the factor's usual mode); PMID 10051488, 8557686
- MET (MET proto-oncogene, receptor tyrosine kinase): ExTRI, GEREDB, NTNU curated, TFactS; PMID 11857377, 18181172, 8934537
- CTSB: ExTRI, NTNU curated, TRRUST (sign from the factor's usual mode); PMID 10701774
- TERT: ExTRI, NTNU curated, TRRUST (sign from the factor's usual mode); PMID 16556873, 20842112
- F3: NTNU curated; PMID 8647847
- PPP2CA: ExTRI, NTNU curated; PMID 19750005
- CCNG1: ExTRI, NTNU curated; PMID 12145208
- TNC: DoRothEA-A, ExTRI, GOA, NTNU curated, SIGNOR, TRRUST; PMID 10618716, 14734780, 15001984, 16245312
- IFT20: ExTRI, NTNU curated (sign from the factor's usual mode); PMID 23316056
- CD79A: ExTRI, NTNU curated (sign from the factor's usual mode); PMID 1409581, 14500810, 19616560
- ATXN2: ExTRI, NTNU curated, TRRUST; PMID 22914732
- SPP1: ExTRI, NTNU curated, TFactS; PMID 16670084, 8635216, 9794229
- PRF1: ExTRI, GEREDB, NTNU curated (sign from the factor's usual mode); PMID 12387738, 15907486
- TIMM17A: ExTRI, NTNU curated; PMID 1741383
- CCNA2: ExTRI, NTNU curated; PMID 23216019
- IL4: CytReg; PMID 25861992
- GATA2 (GATA binding protein 2): ExTRI, NTNU curated; PMID 16294212
- TRB: ExTRI (sign from the factor's usual mode); PMID 9780181
- DNTT: ExTRI, NTNU curated; PMID 8887642
- PSMB5: TFactS
- CHRNA3: TFactS
- CASP8: TFactS
- COL2A1: ExTRI, NTNU curated; PMID 18044710
- THY1: ExTRI, NTNU curated; PMID 16818745
- ITGA5: GEREDB; PMID 11691823
- DLD: TFactS
- HMOX1: ExTRI, GEREDB, NTNU curated, TRRUST; PMID 10022513, 15590657, 16310515, 20348279
- KRT14: TFactS
- PDGFD (platelet derived growth factor D): ExTRI, NTNU curated; PMID 16189269
- PTGS2: ExTRI, NTNU curated; PMID 17505916
- ABCB1: ExTRI, GEREDB, NTNU curated, SIGNOR, TRRUST; PMID 11483599, 20392592, 22206665, 9584201
- BIRC3: ExTRI, NTNU curated; PMID 19411629
- MMP10: TRRUST (sign from the factor's usual mode); PMID 20432469
- FLT1: ExTRI, NTNU curated, TFactS, TRRUST; PMID 10554042, 16861237, 18625704
- CCND1: ExTRI, NTNU curated, TFactS; PMID 15579511, 19499154
- GP9: ExTRI, GEREDB, NTNU curated, TFactS; PMID 10194443, 11504709, 15466856
- GATA1: ExTRI, NTNU curated (sign from the factor's usual mode); PMID 16294212, 8510925
- CCN2: ExTRI, NTNU curated, TRRUST; PMID 16469114, 16829517, 18798011
- IL24: CytReg; PMID 22266280
- SP1: ExTRI, GEREDB, NTNU curated; PMID 17656364, 7657162
- MUC4: ExTRI, NTNU curated, SIGNOR, TRRUST; PMID 19757157
- CDKN2A: ExTRI, NTNU curated, TRRUST; PMID 11234019, 17370299, 19240179, 22714536
- MYCN: ExTRI, NTNU curated; PMID 9285565
- CXCL8 (C-X-C motif chemokine ligand 8): ExTRI, NTNU curated; PMID 23924923
- GH1: ExTRI, NTNU curated (sign from the factor's usual mode); PMID 22160539
- ARHGDIB: ExTRI, GEREDB, NTNU curated (sign from the factor's usual mode); PMID 18006811
- CDH5: ExTRI, NTNU curated; PMID 10828886, 17563748
- NKX3-1: ExTRI, NTNU curated, TRRUST; PMID 20842667
- TRA2B: ExTRI (sign from the factor's usual mode); PMID 23361474
- NR1H2: ExTRI, NTNU curated (sign from the factor's usual mode); PMID 10675617
- GP6: SIGNOR, TRRUST; PMID 12377757
- NR2F1: ExTRI, NTNU curated; PMID 11784326
- PIM3: GEREDB; PMID 19154409
- IGFBP1: TRRUST (sign from the factor's usual mode); PMID 21401636
- FGFBP1: TRRUST (sign from the factor's usual mode); PMID 9668098
- KDR: ExTRI, GEREDB, NTNU curated; PMID 11049987, 12464608
- RUNX3: ExTRI, NTNU curated (sign from the factor's usual mode); PMID 19917777
- IL2: CytReg, ExTRI, NTNU curated, TRRUST; PMID 24019486, 7876544, 9780181
- FOXP3 (forkhead box P3): ExTRI, NTNU curated; PMID 20427269
- SELL: ExTRI, NTNU curated; PMID 23133314
- CD4: ExTRI, GEREDB, NTNU curated, TFactS; PMID 19917777, 8356078, 9780181
- STAT1: ExTRI, NTNU curated; PMID 15996661
- ANGPT2: DoRothEA-A, ExTRI, HTRI, NTNU curated, TRRUST; PMID 15003510, 17287278, 18720385
- ATP2A3: DoRothEA-A, ExTRI, GOA, NTNU curated, SIGNOR; PMID 12119294
- IL5: CytReg, ExTRI, GEREDB, NTNU curated, TRRUST; PMID 10212281, 16373364, 17845581, 25861992

Repressed targets (12):
- hsa-miR-31-5p: ExTRI, NTNU curated; PMID 24582497
- THBS1 (thrombospondin 1): ExTRI, NTNU curated; PMID 23933487
- CA9 (carbonic anhydrase 9): TRRUST; PMID 18381358
- CCND3 (cyclin D3): ExTRI, NTNU curated; PMID 21841808
- TFRC (transferrin receptor): ExTRI, NTNU curated; PMID 12439744, 12547252
- EPOR (erythropoietin receptor): ExTRI, NTNU curated; PMID 16294212
- RUNX1T1 (RUNX1 partner transcriptional co-repressor 1): ExTRI, NTNU curated; PMID 20487545
- IL13 (interleukin 13): CytReg; PMID 25861992
- BAX (BCL2 associated X, apoptosis regulator): DoRothEA-A, ExTRI, HTRI, NTNU curated, SIGNOR, TRRUST; PMID 17213822
- SOCS1 (suppressor of cytokine signaling 1): ExTRI, NTNU curated; PMID 15199062
- IL3 (interleukin 3): CytReg, TFactS, TRRUST; PMID 12387738, 25861992, 8704203
- NDRG1 (N-myc downstream regulated 1): TRRUST; PMID 18381358
